Possible Homo sapiens genes, matched automatically to the figure's text: CIC, TG, EGFR

Caption: Cic regulatory elements mediate Torso and EGFR responses. (A) Sequential activation of the Torso (gray) and EGFR (blue) RTK pathways downregulates Cic along the AP and DV embryonic axes. Both pathways relieve Cic repression mediated by common cis-regulatory elements. Developmental stages (St.) are indicated. (B) EGFR signaling (blue) induces argos expression via Cic sites; activation of the pathway in vein cells leads to downregulation of Cic repressor activity, thereby derepressing argos transcription.
Paper: Capicua DNA-binding sites are general response elements for RTK signaling in Drosophila. Leiore Ajuria, et al. Development. 2011 Mar 1;138(5):915-924. PMC3035094, Fig. 6
Pathway figure: Cic regulatory elements mediate Torso and EGFR responses
